# secalciferol,adrenodoxin:oxygen oxidoreductase (1-hydroxylating)
KEGG reaction R11324

[Equation]
Secalciferol + 2 Reduced adrenal ferredoxin + 2 H+ + Oxygen <=> Calcitetrol + Oxidized adrenal ferredoxin + H2O

[Compounds]
H2O (C00001, H2O)
Oxygen (C00007, O2)
H+ (C00080, H)
Reduced adrenal ferredoxin (C00662)
Oxidized adrenal ferredoxin (C00667)
Secalciferol (C07712, C27H44O3)
Calcitetrol (C18231, C27H44O4)

[Substrate-product pairs]
Secalciferol / Calcitetrol (RC00723)

[Enzymes]
calcidiol 1-monooxygenase (EC 1.14.15.18)

[Orthologs]
calcidiol 1-monooxygenase (25-hydroxyvitamin D3 1alpha-hydroxylase) (CYP27B1, K07438): human CYP27B1

[Cross-references]
RHEA: 49067
